MNXR164878: phosphoinositide phospholipase C

Reaction: 1D-myo-inositol 1,4,5-trisphosphate (MNXM1103971) + an 1-acyl-2-arachidonoyl-sn-glycerol (MNXM743720) = a 1-acyl-2-arachidonoyl-sn-glycero-3-phospho-D-myo-inositol 4,5-bisphosphate (MNXM743739) + H2O (WATER)
Not balanced or not checked.
EC numbers: 3.1.4.11 (phosphoinositide phospholipase C)

The same reaction in each source database:
- MetaCyc RXN-20523: a 1-acyl-2-arachidonoyl-sn-glycero-3-phospho-D-myo-inositol 4,5-bisphosphate + H2O => an 1-acyl-2-arachidonoyl-sn-glycerol + D-myo-inositol (1,4,5)-trisphosphate + H+
